Tumor metabolism and therapeutic strategies to target metabolic activity in HGGs
Clinical targeting of altered metabolism in high grade glioma. Andrew J. Scott, et al. Cancer J. ;27(5):386-394. PMC8480512, F1

Blue arrows indicate biochemical conversions, metabolic pathway steps, or positive regulation; peach arrows with flat heads indicate inhibition or negative regulation; green boxes indicate metabolic enzymes; violet boxes indicate mutant enzymes; yellow boxes indicate general processes; pink boxes indicate chemical agents that can disrupt metabolism and are used clinically or undergoing preclinical studies. Abbreviations used: 2DG, 2-deoxyglucose; 3-BrOP, 3-bromo-2-oxopropionate-1-propyl ester; 3-BrPA, 3-bromopyruvate; AEO, anhydrous enol-oxaloacetate; ATP, adenosine triphosphate; BCAT, branched-chain amino acid aminotransferase; ETC, electron transport chain; FDG, 2-deoxy-2-[18F]-fluoro-glucose; GLS, glutaminase; HR, homologous recombination; IDHwt/mt, isocitrate dehydrogenase wildtype/mutant; LDHA, lactate dehydrogenase A; MMF, mycophenolate mofetil; MPA, mycophenolic acid; NAD, nicotinamide adenine dinucleotide; OXPHOS, oxidative phosphorylation; ROS, reactive oxygen species; α-KG, α-ketoglutarate.
